Vdr, vitamin D (1,25- dihydroxyvitamin D3) receptor (Rattus norvegicus)
============================================================

Lipid-related gene in the LIPID MAPS Proteome Database (LMP012444). Gene ID 24873. UniProt P13053.

Synonyms: Nr1i1;
Alternate names: vitamin D3 receptor; vitamin D receptor; 1,25-dihydroxyvitamin D3 receptor; nuclear receptor subfamily 1 group I member 1; vitamin D (1,25-dihydroxyvitamin D3) receptor;
Map Location: 7q36
Summary: binds vitamin D3; acts as a transcriptional regulator of the osteocalcin gene [RGD, Feb 2006]
Function: Nuclear hormone receptor. Transcription factor that mediates the action of vitamin D3 by controlling the expression of hormone sensitive genes. Regulates transcription of hormone sensitive genes via its association with the WINAC complex, a chromatin-remodeling complex. Recruited to promoters via its interaction with the WINAC complex subunit BAZ1B/WSTF, which mediates the interaction with acetylated histones, an essential step for VDR-promoter association. Plays a central role in calcium homeostasis
Similarity: Belongs to the nuclear hormone receptor family. NR1 subfamily
Similarity: Contains 1 nuclear receptor DNA-binding domain
Subcellular Location: Nucleus.
Subunit: Homodimer in the absence of bound vitamin D3. Heterodimer with RXRA after vitamin D3 binding. Interacts with SMAD3. Interacts with MED1, NCOA1, NCOA2, NCOA3 and NCOA6 coactivators, leading to a strong increase of transcription of target genes. Interacts (in a ligand-dependent manner) with BAZ1B/WSTF. Interacts with SNW1. Interacts with IRX4, the interaction doesn't affect its transactivation activity (By similarity)
Tissue Specificity: Detected in intestine and kidney
KEGG pathways: Endocrine and other factor-regulated calcium reabsorption; Mineral absorption; Tuberculosis
GO function: calcitriol binding (IDA); calcitriol receptor activity (IDA); sequence-specific DNA binding (IDA); sequence-specific DNA binding transcription factor activity (TAS); steroid hormone receptor activity (IEA); vitamin D binding (IDA); zinc ion binding (IEA)
GO process: aging (IEP); apoptotic signaling pathway (IDA); cellular response to vitamin D (IEP); heart development (IEP); regulation of calcium ion transport (IDA); regulation of transcription from RNA polymerase II promoter (TAS); response to calcium ion (IEP); response to estradiol (IEP); vitamin D receptor signaling pathway (IDA)
GO component: cytosol (IDA); dense fibrillar component (IDA); euchromatin (IDA); heterochromatin (IDA); intracellular membrane-bounded organelle (IDA); nuclear heterochromatin (IDA); nuclear matrix (IDA); perinuclear region of cytoplasm (IDA); T-tubule (IDA)
Domains: Nuclear hormone receptor, ligand-binding; Nuclear hormone receptor, ligand-binding, core; Steroid hormone receptor; Vitamin D receptor; Zinc finger, NHR/GATA-type; Zinc finger, nuclear hormone receptor-type